Dapk1 (death associated protein kinase 1)
Rattus norvegicus, PhosphoSitePlus kinase-substrate dataset

Notation: residue and position, then seven residues on each side, with modifiable residues in lower case

Substrates (2):
- Grin2b (glutamate ionotropic receptor NMDA type subunit 2B): S1303 NKLRRQHsyDtFVDL in NMDAR2_C (in vivo)
- Stx1a (syntaxin 1A): S188 IIMDSSIsKQALSEI in Syntaxin (in vivo and in vitro, human kinase)
